Text mining of the figure suggests these Homo sapiens genes: GRIN2D, GRIN2C, GRIN1, GRIN2B, PTPN5, GRIN3B, GRIN2A, PRKACB, PRKACG, PRKAR2A, GRIN3A, PRKACA, PRKAR2B, PRKAR1B, PRKAR1A

Caption: Regulation of STEP expression and activity. NMDAR activation leads to dephosphorylation of STEP through the activation of a PP2B (calcineurin) / PP1 pathway, and dephosphorylation of STEP results its activation. D1 receptor stimulation induces phosphorylation and inactivation of STEP via PKA signaling. Phosphorylated STEP undergoes ubiquitination, which results in proteasomal degradation of STEP.
Paper: Disruption of striatal-enriched protein tyrosine phosphatase (STEP) function in neuropsychiatric disorders. Takatoshi Karasawa, et al. Neurosci Res. ;0:1-9. PMC4259835, F2
Pathway figure: Regulation of STEP expression and activity
